Arsenicals
Mytilus trossulus, Comparative Toxicogenomics Database, MeSH D001152

Arsenicals results in increased expression of protein:
- HSP70 (PMID 16308266)
